Organism: Homo sapiens
Source: DisGeNet, disease

Members (7):
1. GATA3, IL5, MYD88, RAG2, SHARPIN, TLR2, TLR4

Category: Eosinophilia